Begitt2014 - STAT1 cooperative DNA binding - double GAS polymer model (BioModels BIOMD0000000501)

Organism: Mus musculus
Publication: PMID 24413774
Annotated as: GO:0060333

Begitt2014 - STAT1 cooperative DNA binding - double GAS polymer model
The importance of STAT1-cooperative DNA binding in type 1 and type 2 interferon signalling has been studies using experimental and modelling approaches. The authors have developed two ODE models to describe STAT1 binding to short promoter regions of DNA, namely "single GAS polymer model" and "double GAS polymer model" considering binding to single or double GAS sites, respectively. The length of DNA in the single GAS model was three sites and four sites in double GAS model. This model correspond to the "double GAS polymer model".
This model is described in the article:
STAT1-cooperative DNA binding distinguishes type 1 from type 2 interferon signaling.
Begitt A, Droescher M, Meyer T, Schmid CD, Baker M, Antunes F, Owen MR, Naumann R, Decker T, Vinkemeier U
Nat Immunol. 2014 Feb;15(2):168-76.
Abstract:
STAT1 is an indispensable component of a heterotrimer (ISGF3) and a STAT1 homodimer (GAF) that function as transcription regulators in type 1 and type 2 interferon signaling, respectively. To investigate the importance of STAT1-cooperative DNA binding, we generated gene-targeted mice expressing cooperativity-deficient STAT1 with alanine substituted for Phe77. Neither ISGF3 nor GAF bound DNA cooperatively in the STAT1F77A mouse strain, but type 1 and type 2 interferon responses were affected differently. Type 2 interferon-mediated transcription and antibacterial immunity essentially disappeared owing to defective promoter recruitment of GAF. In contrast, STAT1 recruitment to ISGF3 binding sites and type 1 interferon-dependent responses, including antiviral protection, remained intact. We conclude that STAT1 cooperativity is essential for its biological activity and underlies the cellular responses to type 2, but not type 1 interferon.

Compartments: nucleus (size 1) GO:0005634

Species
- S1: initial 1.09648e-11; UniProt P42225 Stat1
- DNA0000: initial 1e-10
- DNA0001: initial 0
- DNA0010: initial 0
- DNA0100: initial 0
- DNA1000: initial 0
- DNA1100: initial 0
- DNA1010: initial 0
- DNA1001: initial 0
- DNA0110: initial 0
- DNA0101: initial 0
- DNA0011: initial 0
- DNA1110: initial 0
- DNA1011: initial 0
- DNA1101: initial 0
- DNA0111: initial 0
- DNA1111: initial 0
- DNA001_1: initial 0
- DNA01_10: initial 0
- DNA01_11: initial 0
- DNA011_1: initial 0
- DNA01_1_1: initial 0
- DNA101_1: initial 0
- DNA1_100: initial 0
- DNA1_101: initial 0
- DNA1_110: initial 0
- DNA11_10: initial 0
- DNA1_1_10: initial 0
- DNA1_111: initial 0
- DNA11_11: initial 0
- DNA111_1: initial 0
- DNA1_1_11: initial 0
- DNA1_11_1: initial 0
- DNA11_1_1: initial 0
- DNA1_1_1_1: initial 0

Reactions
1. DNA1: DNA0000 + S1 <=> DNA0001
   modifiers: DNA0000, DNA0001, S1
   rate = nucleus * function_4_DNA1_1(DNA0000, DNA0001, Koff_NG1, Kon_NG1, S1, nucleus)
2. DNA2: DNA0000 + S1 <=> DNA0010
   modifiers: DNA0000, DNA0010, S1
   rate = nucleus * function_4_DNA2_1(DNA0000, DNA0010, Koff_G1, Kon_G1, S1, nucleus)
3. DNA3: DNA0001 + S1 <=> DNA0011
   modifiers: DNA0001, DNA0011, S1
   rate = nucleus * function_4_DNA3_1(DNA0001, DNA0011, Koff_G1, Kon_G1, S1, nucleus)
4. DNA4: DNA0010 + S1 <=> DNA0011
   modifiers: DNA0010, DNA0011, S1
   rate = nucleus * function_4_DNA4_1(DNA0010, DNA0011, Koff_NG1, Kon_NG1, S1, nucleus)
5. DNA5: DNA0000 + S1 <=> DNA0100
   modifiers: DNA0000, DNA0100, S1
   rate = nucleus * function_4_DNA5_1(DNA0000, DNA0100, Koff_G1, Kon_G1, S1, nucleus)
6. DNA6: DNA0100 + S1 <=> DNA0101
   modifiers: DNA0100, DNA0101, S1
   rate = nucleus * function_4_DNA6_1(DNA0100, DNA0101, Koff_NG1, Kon_NG1, S1, nucleus)
7. DNA7: DNA0001 + S1 <=> DNA0101
   modifiers: DNA0001, DNA0101, S1
   rate = nucleus * function_4_DNA7_1(DNA0001, DNA0101, Koff_G1, Kon_G1, S1, nucleus)
8. DNA8: DNA0010 + S1 <=> DNA0110
   modifiers: DNA0010, DNA0110, S1
   rate = nucleus * function_4_DNA8_1(DNA0010, DNA0110, Koff_G1, Kon_G1, S1, nucleus)
9. DNA9: DNA0100 + S1 <=> DNA0110
   modifiers: DNA0100, DNA0110, S1
   rate = nucleus * function_4_DNA9_1(DNA0100, DNA0110, Koff_G1, Kon_G1, S1, nucleus)
10. DNA10: DNA0011 + S1 <=> DNA0111
   modifiers: DNA0011, DNA0111, S1
   rate = nucleus * function_4_DNA10_1(DNA0011, DNA0111, Koff_G1, Kon_G1, S1, nucleus)
11. DNA11: DNA0101 + S1 <=> DNA0111
   modifiers: DNA0101, DNA0111, S1
   rate = nucleus * function_4_DNA11_1(DNA0101, DNA0111, Koff_G1, Kon_G1, S1, nucleus)
12. DNA12: DNA0110 + S1 <=> DNA0111
   modifiers: DNA0110, DNA0111, S1
   rate = nucleus * function_4_DNA12_1(DNA0110, DNA0111, Koff_NG1, Kon_NG1, S1, nucleus)
13. DNA13: DNA0000 + S1 <=> DNA1000
   modifiers: DNA0000, DNA1000, S1
   rate = nucleus * function_4_DNA13_1(DNA0000, DNA1000, Koff_NG1, Kon_NG1, S1, nucleus)
14. DNA14: DNA0001 + S1 <=> DNA1001
   modifiers: DNA0001, DNA1001, S1
   rate = nucleus * function_4_DNA14_1(DNA0001, DNA1001, Koff_NG1, Kon_NG1, S1, nucleus)
15. DNA15: DNA1000 + S1 <=> DNA1001
   modifiers: DNA1000, DNA1001, S1
   rate = nucleus * function_4_DNA15_1(DNA1000, DNA1001, Koff_NG1, Kon_NG1, S1, nucleus)
16. DNA16: DNA1000 + S1 <=> DNA1010
   modifiers: DNA1000, DNA1010, S1
   rate = nucleus * function_4_DNA16_1(DNA1000, DNA1010, Koff_G1, Kon_G1, S1, nucleus)
17. DNA17: DNA0010 + S1 <=> DNA1010
   modifiers: DNA0010, DNA1010, S1
   rate = nucleus * function_4_DNA17_1(DNA0010, DNA1010, Koff_NG1, Kon_NG1, S1, nucleus)
18. DNA18: DNA0011 + S1 <=> DNA1011
   modifiers: DNA0011, DNA1011, S1
   rate = nucleus * function_4_DNA18_1(DNA0011, DNA1011, Koff_NG1, Kon_NG1, S1, nucleus)
19. DNA19: DNA1001 + S1 <=> DNA1011
   modifiers: DNA1001, DNA1011, S1
   rate = nucleus * function_4_DNA19_1(DNA1001, DNA1011, Koff_G1, Kon_G1, S1, nucleus)
20. DNA20: DNA1010 + S1 <=> DNA1011
   modifiers: DNA1010, DNA1011, S1
   rate = nucleus * function_4_DNA20_1(DNA1010, DNA1011, Koff_NG1, Kon_NG1, S1, nucleus)
21. DNA21: DNA1000 + S1 <=> DNA1100
   modifiers: DNA1000, DNA1100, S1
   rate = nucleus * function_4_DNA21_1(DNA1000, DNA1100, Koff_G1, Kon_G1, S1, nucleus)
22. DNA22: DNA0100 + S1 <=> DNA1100
   modifiers: DNA0100, DNA1100, S1
   rate = nucleus * function_4_DNA22_1(DNA0100, DNA1100, Koff_NG1, Kon_NG1, S1, nucleus)
23. DNA23: DNA0101 + S1 <=> DNA1101
   modifiers: DNA0101, DNA1101, S1
   rate = nucleus * function_4_DNA23_1(DNA0101, DNA1101, Koff_NG1, Kon_NG1, S1, nucleus)
24. DNA24: DNA1001 + S1 <=> DNA1101
   modifiers: DNA1001, DNA1101, S1
   rate = nucleus * function_4_DNA24_1(DNA1001, DNA1101, Koff_G1, Kon_G1, S1, nucleus)
25. DNA25: DNA1100 + S1 <=> DNA1101
   modifiers: DNA1100, DNA1101, S1
   rate = nucleus * function_4_DNA25_1(DNA1100, DNA1101, Koff_NG1, Kon_NG1, S1, nucleus)
26. DNA26: DNA0110 + S1 <=> DNA1110
   modifiers: DNA0110, DNA1110, S1
   rate = nucleus * function_4_DNA26_1(DNA0110, DNA1110, Koff_NG1, Kon_NG1, S1, nucleus)
27. DNA27: DNA1010 + S1 <=> DNA1110
   modifiers: DNA1010, DNA1110, S1
   rate = nucleus * function_4_DNA27_1(DNA1010, DNA1110, Koff_G1, Kon_G1, S1, nucleus)
28. DNA28: DNA1100 + S1 <=> DNA1110
   modifiers: DNA1100, DNA1110, S1
   rate = nucleus * function_4_DNA28_1(DNA1100, DNA1110, Koff_G1, Kon_G1, S1, nucleus)
29. DNA29: DNA0111 + S1 <=> DNA1111
   modifiers: DNA0111, DNA1111, S1
   rate = nucleus * function_4_DNA29_1(DNA0111, DNA1111, Koff_NG1, Kon_NG1, S1, nucleus)
30. DNA30: DNA1011 + S1 <=> DNA1111
   modifiers: DNA1011, DNA1111, S1
   rate = nucleus * function_4_DNA30_1(DNA1011, DNA1111, Koff_G1, Kon_G1, S1, nucleus)
31. DNA31: DNA1101 + S1 <=> DNA1111
   modifiers: DNA1101, DNA1111, S1
   rate = nucleus * function_4_DNA31_1(DNA1101, DNA1111, Koff_G1, Kon_G1, S1, nucleus)
32. DNA32: DNA1110 + S1 <=> DNA1111
   modifiers: DNA1110, DNA1111, S1
   rate = nucleus * function_4_DNA32_1(DNA1110, DNA1111, Koff_NG1, Kon_NG1, S1, nucleus)
33. DNA33: DNA0011 <=> DNA001_1
   modifiers: DNA0011, DNA001_1
   rate = nucleus * function_4_DNA33_1(DNA0011, DNA001_1, Koff_P1, Kon_P1, nucleus)
34. DNA34: DNA0110 <=> DNA01_10
   modifiers: DNA0110, DNA01_10
   rate = nucleus * function_4_DNA34_1(DNA0110, DNA01_10, Koff_P1, Kon_P1, nucleus)
35. DNA35: DNA0111 <=> DNA01_11
   modifiers: DNA0111, DNA01_11
   rate = nucleus * function_4_DNA35_1(DNA0111, DNA01_11, Koff_P1, Kon_P1, nucleus)
36. DNA36: DNA0111 <=> DNA011_1
   modifiers: DNA0111, DNA011_1
   rate = nucleus * function_4_DNA36_1(DNA0111, DNA011_1, Koff_P1, Kon_P1, nucleus)
37. DNA37: DNA01_11 <=> DNA01_1_1
   modifiers: DNA01_11, DNA01_1_1
   rate = nucleus * function_4_DNA37_1(DNA01_11, DNA01_1_1, Koff_P1, Kon_P1, nucleus)
38. DNA38: DNA011_1 <=> DNA01_1_1
   modifiers: DNA011_1, DNA01_1_1
   rate = nucleus * function_4_DNA38_1(DNA011_1, DNA01_1_1, Koff_P1, Kon_P1, nucleus)
39. DNA39: DNA1100 <=> DNA1_100
   modifiers: DNA1100, DNA1_100
   rate = nucleus * function_4_DNA39_1(DNA1100, DNA1_100, Koff_P1, Kon_P1, nucleus)
40. DNA40: DNA1101 <=> DNA1_101
   modifiers: DNA1101, DNA1_101
   rate = nucleus * function_4_DNA40_1(DNA1101, DNA1_101, Koff_P1, Kon_P1, nucleus)
41. DNA41: DNA1110 <=> DNA1_110
   modifiers: DNA1110, DNA1_110
   rate = nucleus * function_4_DNA41_1(DNA1110, DNA1_110, Koff_P1, Kon_P1, nucleus)
42. DNA42: DNA1110 <=> DNA11_10
   modifiers: DNA1110, DNA11_10
   rate = nucleus * function_4_DNA42_1(DNA1110, DNA11_10, Koff_P1, Kon_P1, nucleus)
43. DNA43: DNA1_110 <=> DNA1_1_10
   modifiers: DNA1_110, DNA1_1_10
   rate = nucleus * function_4_DNA43_1(DNA1_110, DNA1_1_10, Koff_P1, Kon_P1, nucleus)
44. DNA44: DNA11_10 <=> DNA1_1_10
   modifiers: DNA11_10, DNA1_1_10
   rate = nucleus * function_4_DNA44_1(DNA11_10, DNA1_1_10, Koff_P1, Kon_P1, nucleus)
45. DNA45: DNA1111 <=> DNA1_111
   modifiers: DNA1111, DNA1_111
   rate = nucleus * function_4_DNA45_1(DNA1111, DNA1_111, Koff_P1, Kon_P1, nucleus)
46. DNA46: DNA1111 <=> DNA11_11
   modifiers: DNA1111, DNA11_11
   rate = nucleus * function_4_DNA46_1(DNA1111, DNA11_11, Koff_P1, Kon_P1, nucleus)
47. DNA47: DNA1111 <=> DNA111_1
   modifiers: DNA1111, DNA111_1
   rate = nucleus * function_4_DNA47_1(DNA1111, DNA111_1, Koff_P1, Kon_P1, nucleus)
48. DNA48: DNA1_111 <=> DNA1_11_1
   modifiers: DNA1_111, DNA1_11_1
   rate = nucleus * function_4_DNA48_1(DNA1_111, DNA1_11_1, Koff_P1, Kon_P1, nucleus)
49. DNA49: DNA111_1 <=> DNA1_11_1
   modifiers: DNA111_1, DNA1_11_1
   rate = nucleus * function_4_DNA49_1(DNA111_1, DNA1_11_1, Koff_P1, Kon_P1, nucleus)
50. DNA50: DNA1_111 <=> DNA1_1_11
   modifiers: DNA1_111, DNA1_1_11
   rate = nucleus * function_4_DNA50_1(DNA1_111, DNA1_1_11, Koff_P1, Kon_P1, nucleus)
51. DNA51: DNA11_11 <=> DNA1_1_11
   modifiers: DNA11_11, DNA1_1_11
   rate = nucleus * function_4_DNA51_1(DNA11_11, DNA1_1_11, Koff_P1, Kon_P1, nucleus)
52. DNA52: DNA11_11 <=> DNA11_1_1
   modifiers: DNA11_11, DNA11_1_1
   rate = nucleus * function_4_DNA52_1(DNA11_11, DNA11_1_1, Koff_P1, Kon_P1, nucleus)
53. DNA53: DNA111_1 <=> DNA11_1_1
   modifiers: DNA111_1, DNA11_1_1
   rate = nucleus * function_4_DNA53_1(DNA111_1, DNA11_1_1, Koff_P1, Kon_P1, nucleus)
54. DNA54: DNA1_1_11 <=> DNA1_1_1_1
   modifiers: DNA1_1_11, DNA1_1_1_1
   rate = nucleus * function_4_DNA54_1(DNA1_1_11, DNA1_1_1_1, Koff_P1, Kon_P1, nucleus)
55. DNA55: DNA1_11_1 <=> DNA1_1_1_1
   modifiers: DNA1_11_1, DNA1_1_1_1
   rate = nucleus * function_4_DNA55_1(DNA1_11_1, DNA1_1_1_1, Koff_P1, Kon_P1, nucleus)
56. DNA56: DNA11_1_1 <=> DNA1_1_1_1
   modifiers: DNA11_1_1, DNA1_1_1_1
   rate = nucleus * function_4_DNA56_1(DNA11_1_1, DNA1_1_1_1, Koff_P1, Kon_P1, nucleus)
57. DNA57: DNA1011 <=> DNA101_1
   modifiers: DNA1011, DNA101_1
   rate = nucleus * function_4_DNA57(DNA1011, DNA101_1, Koff_P1, Kon_P1, nucleus)

Rules and equations
- parameter_1 = DNA0100 + DNA1100 + DNA0110 + DNA0101 + DNA1110 + DNA1101 + DNA0111 + DNA1111 + DNA1_100 + DNA01_10 + DNA1_110 + DNA11_10 + DNA1_1_10 + DNA1_101 + DNA01_11 + DNA011_1 + DNA01_1_1 + DNA1_111 + DNA11_11 + DNA111_1 + DNA1_1_11 + DNA1_11_1 + DNA11_1_1 + DNA1_1_1_1

Functions
- function_4_DNA4_1(DNA0010, DNA0011, Koff_NG1, Kon_NG1, S1, nucleus) = (Kon_NG1 * DNA0010 * S1 - Koff_NG1 * DNA0011) / nucleus
- function_4_DNA5_1(DNA0000, DNA0100, Koff_G1, Kon_G1, S1, nucleus) = (Kon_G1 * DNA0000 * S1 - Koff_G1 * DNA0100) / nucleus
- function_4_DNA6_1(DNA0100, DNA0101, Koff_NG1, Kon_NG1, S1, nucleus) = (Kon_NG1 * DNA0100 * S1 - Koff_NG1 * DNA0101) / nucleus
- function_4_DNA23_1(DNA0101, DNA1101, Koff_NG1, Kon_NG1, S1, nucleus) = (Kon_NG1 * DNA0101 * S1 - Koff_NG1 * DNA1101) / nucleus
- function_4_DNA15_1(DNA1000, DNA1001, Koff_NG1, Kon_NG1, S1, nucleus) = (Kon_NG1 * DNA1000 * S1 - Koff_NG1 * DNA1001) / nucleus
- function_4_DNA13_1(DNA0000, DNA1000, Koff_NG1, Kon_NG1, S1, nucleus) = (Kon_NG1 * DNA0000 * S1 - Koff_NG1 * DNA1000) / nucleus
- function_4_DNA19_1(DNA1001, DNA1011, Koff_NG1, Kon_NG1, S1, nucleus) = (Kon_NG1 * DNA1001 * S1 - Koff_NG1 * DNA1011) / nucleus
- function_4_DNA11_1(DNA0101, DNA0111, Koff_NG1, Kon_NG1, S1, nucleus) = (Kon_NG1 * DNA0101 * S1 - Koff_NG1 * DNA0111) / nucleus
- function_4_DNA8_1(DNA0010, DNA0110, Koff_G1, Kon_G1, S1, nucleus) = (Kon_G1 * DNA0010 * S1 - Koff_G1 * DNA0110) / nucleus
- function_4_DNA22_1(DNA0100, DNA1100, Koff_NG1, Kon_NG1, S1, nucleus) = (Kon_NG1 * DNA0100 * S1 - Koff_NG1 * DNA1100) / nucleus
- function_4_DNA10_1(DNA0011, DNA0111, Koff_G1, Kon_G1, S1, nucleus) = (Kon_G1 * DNA0011 * S1 - Koff_G1 * DNA0111) / nucleus
- function_4_DNA17_1(DNA0010, DNA1010, Koff_NG1, Kon_NG1, S1, nucleus) = (Kon_NG1 * DNA0010 * S1 - Koff_NG1 * DNA1010) / nucleus
- function_4_DNA24_1(DNA1001, DNA1101, Koff_G1, Kon_G1, S1, nucleus) = (Kon_G1 * DNA1001 * S1 - Koff_G1 * DNA1101) / nucleus
- function_4_DNA18_1(DNA0011, DNA1011, Koff_NG1, Kon_NG1, S1, nucleus) = (Kon_NG1 * DNA0011 * S1 - Koff_NG1 * DNA1011) / nucleus
- function_4_DNA21_1(DNA1000, DNA1100, Koff_G1, Kon_G1, S1, nucleus) = (Kon_G1 * DNA1000 * S1 - Koff_G1 * DNA1100) / nucleus
- function_4_DNA1_1(DNA0000, DNA0001, Koff_NG1, Kon_NG1, S1, nucleus) = (Kon_NG1 * DNA0000 * S1 - Koff_NG1 * DNA0001) / nucleus
- function_4_DNA2_1(DNA0000, DNA0010, Koff_NG1, Kon_NG1, S1, nucleus) = (Kon_NG1 * DNA0000 * S1 - Koff_NG1 * DNA0010) / nucleus
- function_4_DNA3_1(DNA0001, DNA0011, Koff_NG1, Kon_NG1, S1, nucleus) = (Kon_NG1 * DNA0001 * S1 - Koff_NG1 * DNA0011) / nucleus
- function_4_DNA26_1(DNA0110, DNA1110, Koff_NG1, Kon_NG1, S1, nucleus) = (Kon_NG1 * DNA0110 * S1 - Koff_NG1 * DNA1110) / nucleus
- function_4_DNA9_1(DNA0100, DNA0110, Koff_NG1, Kon_NG1, S1, nucleus) = (Kon_NG1 * DNA0100 * S1 - Koff_NG1 * DNA0110) / nucleus
- function_4_DNA16_1(DNA1000, DNA1010, Koff_NG1, Kon_NG1, S1, nucleus) = (Kon_NG1 * DNA1000 * S1 - Koff_NG1 * DNA1010) / nucleus
- function_4_DNA20_1(DNA1010, DNA1011, Koff_NG1, Kon_NG1, S1, nucleus) = (Kon_NG1 * DNA1010 * S1 - Koff_NG1 * DNA1011) / nucleus
- function_4_DNA12_1(DNA0110, DNA0111, Koff_NG1, Kon_NG1, S1, nucleus) = (Kon_NG1 * DNA0110 * S1 - Koff_NG1 * DNA0111) / nucleus
- function_4_DNA25_1(DNA1100, DNA1101, Koff_NG1, Kon_NG1, S1, nucleus) = (Kon_NG1 * DNA1100 * S1 - Koff_NG1 * DNA1101) / nucleus
- function_4_DNA7_1(DNA0001, DNA0101, Koff_G1, Kon_G1, S1, nucleus) = (Kon_G1 * DNA0001 * S1 - Koff_G1 * DNA0101) / nucleus
- function_4_DNA27_1(DNA1010, DNA1110, Koff_G1, Kon_G1, S1, nucleus) = (Kon_G1 * DNA1010 * S1 - Koff_G1 * DNA1110) / nucleus
- function_4_DNA28_1(DNA1100, DNA1110, Koff_NG1, Kon_NG1, S1, nucleus) = (Kon_NG1 * DNA1100 * S1 - Koff_NG1 * DNA1110) / nucleus
- function_4_DNA29_1(DNA0111, DNA1111, Koff_NG1, Kon_NG1, S1, nucleus) = (Kon_NG1 * DNA0111 * S1 - Koff_NG1 * DNA1111) / nucleus
- function_4_DNA30_1(DNA1011, DNA1111, Koff_G1, Kon_G1, S1, nucleus) = (Kon_G1 * DNA1011 * S1 - Koff_G1 * DNA1111) / nucleus
- function_4_DNA31_1(DNA1101, DNA1111, Koff_NG1, Kon_NG1, S1, nucleus) = (Kon_NG1 * DNA1101 * S1 - Koff_NG1 * DNA1111) / nucleus
- function_4_DNA32_1(DNA1110, DNA1111, Koff_NG1, Kon_NG1, S1, nucleus) = (Kon_NG1 * DNA1110 * S1 - Koff_NG1 * DNA1111) / nucleus
- function_4_DNA33_1(DNA0011, DNA001_1, Koff_P1, Kon_P1, nucleus) = (Kon_P1 * DNA0011 - Koff_P1 * DNA001_1) / nucleus
- function_4_DNA34_1(DNA0110, DNA01_10, Koff_P1, Kon_P1, nucleus) = (Kon_P1 * DNA0110 - Koff_P1 * DNA01_10) / nucleus
- function_4_DNA42_1(DNA1110, DNA11_10, Koff_P1, Kon_P1, nucleus) = (Kon_P1 * DNA1110 - Koff_P1 * DNA11_10) / nucleus
- function_4_DNA35_1(DNA0111, DNA01_11, Koff_P1, Kon_P1, nucleus) = (Kon_P1 * DNA0111 - Koff_P1 * DNA01_11) / nucleus
- function_4_DNA36_1(DNA0111, DNA011_1, Koff_P1, Kon_P1, nucleus) = (Kon_P1 * DNA0111 - Koff_P1 * DNA011_1) / nucleus
- function_4_DNA37_1(DNA01_11, DNA01_1_1, Koff_P1, Kon_P1, nucleus) = (Kon_P1 * DNA01_11 - Koff_P1 * DNA01_1_1) / nucleus
- function_4_DNA38_1(DNA011_1, DNA01_1_1, Koff_P1, Kon_P1, nucleus) = (Kon_P1 * DNA011_1 - Koff_P1 * DNA01_1_1) / nucleus
- function_4_DNA39_1(DNA1100, DNA1_100, Koff_P1, Kon_P1, nucleus) = (Kon_P1 * DNA1100 - Koff_P1 * DNA1_100) / nucleus
- function_4_DNA40_1(DNA1101, DNA1_101, Koff_P1, Kon_P1, nucleus) = (Kon_P1 * DNA1101 - Koff_P1 * DNA1_101) / nucleus
- function_4_DNA41_1(DNA1110, DNA1_110, Koff_P1, Kon_P1, nucleus) = (Kon_P1 * DNA1110 - Koff_P1 * DNA1_110) / nucleus
- function_4_DNA14_1(DNA0001, DNA1001, Koff_NG1, Kon_NG1, S1, nucleus) = (Kon_NG1 * DNA0001 * S1 - Koff_NG1 * DNA1001) / nucleus
- function_4_DNA50_1(DNA1_111, DNA1_1_11, Koff_P1, Kon_P1, nucleus) = (Kon_P1 * DNA1_111 - Koff_P1 * DNA1_1_11) / nucleus
- function_4_DNA43_1(DNA1_110, DNA1_1_10, Koff_P1, Kon_P1, nucleus) = (Kon_P1 * DNA1_110 - Koff_P1 * DNA1_1_10) / nucleus
- function_4_DNA44_1(DNA11_10, DNA1_1_10, Koff_P1, Kon_P1, nucleus) = (Kon_P1 * DNA11_10 - Koff_P1 * DNA1_1_10) / nucleus
- function_4_DNA45_1(DNA1111, DNA1_111, Koff_P1, Kon_P1, nucleus) = (Kon_P1 * DNA1111 - Koff_P1 * DNA1_111) / nucleus
- function_4_DNA46_1(DNA1111, DNA11_11, Koff_P1, Kon_P1, nucleus) = (Kon_P1 * DNA1111 - Koff_P1 * DNA11_11) / nucleus
- function_4_DNA47_1(DNA1111, DNA111_1, Koff_P1, Kon_P1, nucleus) = (Kon_P1 * DNA1111 - Koff_P1 * DNA111_1) / nucleus
- function_4_DNA48_1(DNA1_111, DNA1_11_1, Koff_P1, Kon_P1, nucleus) = (Kon_P1 * DNA1_111 - Koff_P1 * DNA1_11_1) / nucleus
- function_4_DNA49_1(DNA111_1, DNA1_11_1, Koff_P1, Kon_P1, nucleus) = (Kon_P1 * DNA111_1 - Koff_P1 * DNA1_11_1) / nucleus
- function_4_DNA52_1(DNA11_11, DNA11_1_1, Koff_P1, Kon_P1, nucleus) = (Kon_P1 * DNA11_11 - Koff_P1 * DNA11_1_1) / nucleus
- function_4_DNA53_1(DNA111_1, DNA11_1_1, Koff_P1, Kon_P1, nucleus) = (Kon_P1 * DNA111_1 - Koff_P1 * DNA11_1_1) / nucleus
- function_4_DNA54_1(DNA1_1_11, DNA1_1_1_1, Koff_P1, Kon_P1, nucleus) = (Kon_P1 * DNA1_1_11 - Koff_P1 * DNA1_1_1_1) / nucleus
- function_4_DNA55_1(DNA1_11_1, DNA1_1_1_1, Koff_P1, Kon_P1, nucleus) = (Kon_P1 * DNA1_11_1 - Koff_P1 * DNA1_1_1_1) / nucleus
- function_4_DNA56_1(DNA11_1_1, DNA1_1_1_1, Koff_P1, Kon_P1, nucleus) = (Kon_P1 * DNA11_1_1 - Koff_P1 * DNA1_1_1_1) / nucleus
- function_4_DNA57(DNA1011, DNA101_1, Koff_P1, Kon_P1, nucleus) = (Kon_P1 * DNA1011 - Koff_P1 * DNA101_1) / nucleus
- function_4_DNA51_1(DNA11_11, DNA1_1_11, Koff_P1, Kon_P1, nucleus) = (Kon_P1 * DNA11_11 - Koff_P1 * DNA1_1_11) / nucleus

Parameters
Kon_P1 = 60000; Koff_P1 = 100; Kon_G1 = 2e+10; Koff_G1 = 100; Kon_NG1 = 2e+10; Koff_NG1 = 5000